Organism: Homo sapiens

Regulation collected from pathway and interaction resources:
- E2F4 (Transcription factor E2F4) regulates transcription of [this gene product] [HTRIdb; PMID 17531812]
- Binding partners, no direction known: CCDC85B [HPRD, SPIKE; PMID 16189514]

Intercellular roles and location: intracellular, transmembrane

Target: TTC14
Identifier: Q96N46
Protein name: Tetratricopeptide repeat protein 14